Organism: Danio rerio

Receptors in cell-cell communication lists:
- jam2a (Junctional adhesion molecule 2A): listed by CellChatDB, ConnectomeDB2025; JAM signalling; cell-cell contact; KEGG: mmu04514; PMID 25119047
- ITGAL_ITGB2: listed by CellChatDB; JAM signalling; cell-cell contact; PMID 11812992
- [this ligand]: listed by CellChatDB; JAM signalling; cell-cell contact; KEGG: mmu04514
- f11r.2: listed by CellChatDB; JAM signalling; cell-cell contact; KEGG: mmu04514
- itgb2: listed by ConnectomeDB2025; inferred from the human pair; PMID 11812992, 15528364
- jam2b: listed by CellChatDB; JAM signalling; cell-cell contact; KEGG: mmu04514
- jam3a: listed by CellChatDB; JAM signalling; cell-cell contact; KEGG: mmu04514
- jam3b (Junctional adhesion molecule 3B): listed by CellChatDB; JAM signalling; cell-cell contact; KEGG: mmu04514
- zmp:0000001082: listed by ConnectomeDB2025; inferred from the human pair; PMID 11812992, 15528364

Ligand: f11r.1